Reaction: 2-amino-3-carboxymuconate semialdehyde carboxy-lyase
KEGG reaction R04323

Equation
2-Amino-3-carboxymuconate semialdehyde <=> 2-Aminomuconate semialdehyde + CO2

Compounds
CO2 (C00011, CO2)
2-Aminomuconate semialdehyde (C03824, C6H7NO3)
2-Amino-3-carboxymuconate semialdehyde (C04409, C7H7NO5)

Substrate-product pairs
2-Aminomuconate semialdehyde / 2-Amino-3-carboxymuconate semialdehyde (RC00779)

Pathways
Tryptophan metabolism (map00380)
Metabolic pathways (map01100)

Modules
Tryptophan metabolism, tryptophan => kynurenine => 2-aminomuconate (M00038)

Enzymes
aminocarboxymuconate-semialdehyde decarboxylase (EC 4.1.1.45)

Orthologs
aminocarboxymuconate-semialdehyde decarboxylase (ACMSD, K03392): human ACMSD

Cross-references
RHEA: 16560
